RBAK (Homo sapiens): relations recorded in Recon X
Pathway Commons derived these pairs by rule from the database's reactions. Any PMIDs belong to those reactions, and may not test the pair.

RBAK catalyses a step that follows the step catalysed by ENPP1 [PMID 692402, 6778226]; ENTPD1 [PMID 692402, 6778226, 8955160, 9676430]; ENTPD2 [PMID 692402, 6778226, 8955160, 9676430]; ENTPD3 [PMID 692402, 6778226, 8955160, 9676430]; ENTPD5 [PMID 692402, 6778226, 8955160, 9676430]; ENTPD6 [PMID 692402, 6778226, 8955160, 9676430]; SLC29A2 [PMID 692402, 6778226, 12006583, 12838422].
RBAK catalyses a step that precedes the step catalysed by SLC29A2 [PMID 692402, 6778226, 12006583, 12838422].
RBAK controls consumption of 5-O-phosphonato-alpha-D-ribofuranosyl diphosphate(5-) [PMID 692402, 6778226]; adenine [PMID 692402, 6778226]; adenosine 5'-monophosphate [PMID 692402, 6778226].
RBAK controls production of 5-O-phosphonato-alpha-D-ribofuranosyl diphosphate(5-) [PMID 692402, 6778226]; adenine [PMID 692402, 6778226]; adenosine 5'-monophosphate [PMID 692402, 6778226].